benzo(b)fluorene
Rattus norvegicus, Comparative Toxicogenomics Database, MeSH C041512

Benzo(b)fluorene results in decreased expression of mRNA:
- Abcg5, Acsl1, Angptl4, Cdkn1a, Igfbp3, Mfsd2a, Myc, Scd (PMID 38903859)

Benzo(b)fluorene affects the expression of mRNA:
- Cyp7a1, G0s2, Igfbp1, Pck1, Tat (PMID 38903859)

Benzo(b)fluorene results in increased expression of mRNA:
- Abcc3, Acat1, Cyp1a2, Nqo1 (PMID 38903859)

Benzo(b)fluorene binds to protein:
- Ahr (PMID 3024361)
